MNXR200409: reaction in the MetaNetX namespace

Reaction: L-cysteinyl-5'-AMP (MNXM7232) + a tRNAPro (MNXM90667) = AMP (MNXM728294) + an L-cysteinyl-[tRNAPro] (MNXM743855)
Not balanced or not checked.

The same reaction in each source database:
- MetaCyc RXN-23941: (L-cysteinyl)adenylate + a tRNAPro => an L-cysteinyl-[tRNAPro] + AMP + H+
